Ddx10 (MGI:MGI:1924841)
GO-CAM causal activity model. Organism: Mus musculus.

Annotated activities:
- Ddx10 acts causally upstream of or within anterior head development [mutant phenotype: PMID 26234751]